Ortholog: tight junction protein 2
KEGG ortholog K06098
Symbol: TJP2, ZO2

[Pathways]
  IgSF CAM signaling (map04517)
  Tight junction (map04530)
  map04900 (map04900)
  Vibrio cholerae infection (map05110)

[Diseases]
  Progressive familial intrahepatic cholestasis (H00624)
  Familial hypercholanemia (H01935)

[Genes in model organisms]
  Homo sapiens (human): TJP2
  Mus musculus (house mouse): Tjp2
  Rattus norvegicus (rat): Tjp2
  Danio rerio (zebrafish): tjp2b, tjp2a

[References]
  Itoh M et al. Characterization of ZO-2 as a MAGUK family member associated with tight as well as adherens junctions with a binding affinity to occludin and alpha catenin. J Biol Chem 274:5981-6 (1999) doi:10.1074/jbc.274.9.5981
